Organism: Hordeum vulgare
Source: iPTMnet
Note: the organism is that of the substrates

Substrates (phosphorylation sites) (1):
- blt801: S87 (UniProt); PMID 8639753

Enzyme: PKA
